Organism: Homo sapiens

Regulation collected from pathway and interaction resources:
- IKBKB (Inhibitor of nuclear factor kappa-B kinase subunit beta) inhibits [this complex] [SIGNOR; PMID 10469655, 11158290, 15489227, 16046471]
- CHUK+IKBKB+IKBKG complex activates [this complex] [SIGNOR; PMID 15489227, 19609947]
- GSK3B (Glycogen synthase kinase-3 beta) activates [this complex] [SIGNOR; PMID 16407239, 17183360]
- NFKBIA (NF-kappa-B inhibitor alpha) inhibits (majority of sources) or activates [this complex] [KEGG-MEDICUS, SIGNOR; PMID 1340770, 9914500]
- PRKACA (cAMP-dependent protein kinase catalytic subunit alpha) activates [this complex] [SIGNOR; PMID 17959673, 9660950]
- BTRC+CUL1+SKP1 complex activates [this complex] [SIGNOR; PMID 11295495]
- CASP8AP2 (CASP8-associated protein 2) activates [this complex] [SIGNOR; PMID 22075988]
- CHUK (Inhibitor of nuclear factor kappa-B kinase subunit alpha) inhibits [this complex] [SIGNOR; PMID 10469655]
- DHX9 (ATP-dependent RNA helicase A) activates [this complex] [SIGNOR; PMID 30137501]
- DPF2 (Zinc finger protein ubi-d4) activates [this complex] [SIGNOR; PMID 20460684]
- HDAC1 (Histone deacetylase 1) inhibits [this complex] [SIGNOR; PMID 17183360]
- IKBKE (Inhibitor of nuclear factor kappa-B kinase subunit epsilon) activates [this complex] [SIGNOR; PMID 15489227]
- IKBKG (NF-kappa-B essential modulator) activates [this complex] [SIGNOR; PMID 15489227]
- KDM2A (Lysine-specific demethylase 2A) inhibits [this complex] [SIGNOR; PMID 20080798]
- MEN1 (Menin) inhibits [this complex] [SIGNOR; PMID 11526476]
- NFKBIE (NF-kappa-B inhibitor epsilon) inhibits [this complex] [SIGNOR; PMID 12835716]
- NSD1 (Histone-lysine N-methyltransferase, H3 lysine-36 specific) activates [this complex] [SIGNOR; PMID 20080798]
- PPP2CA (Serine/threonine-protein phosphatase 2A catalytic subunit alpha isoform) inhibits [this complex] [SIGNOR; PMID 11591705]
- PRKCZ (Protein kinase C zeta type) activates [this complex] [SIGNOR; PMID 17183360]
- RPGRIP1L (Protein fantom) inhibits [this complex] [SIGNOR; PMID 20080798]
- RPS6KA4 (Ribosomal protein S6 kinase alpha-4) activates [this complex] [SIGNOR; PMID 17183360]
- RPS6KA5 (Ribosomal protein S6 kinase alpha-5) activates [this complex] [SIGNOR; PMID 12628924]
- STAT1 (Signal transducer and activator of transcription 1-alpha/beta) inhibits [this complex] [SIGNOR; PMID 16481475]
- STAT6 (Signal transducer and activator of transcription 6) inhibits [this complex] [SIGNOR; PMID 10982806]
- TBK1 (Serine/threonine-protein kinase TBK1) activates [this complex] [SIGNOR; PMID 15489227]
- TSC22D3 (TSC22 domain family protein 3) inhibits [this complex] [SIGNOR; PMID 11468175]
- Signalling regulators without a cited paper, each activates [this complex]: AKT1, AKT2, AKT3, KPNA1+KPNA3, MAPK1, MAPK10, MAPK3, MAPK8, MAPK9, RPS3 [KEGG-MEDICUS]

Intercellular roles and location: intracellular

Target: NFKB1+RELA
Identifier: complex of P19838_Q04206